GH1 (growth hormone 1)
Signalling relations curated in SPIKE. Organism: Homo sapiens.

- Member of: Growth factors/hotmones (family)
- Upstream: LHX4 regulates (effect not stated) GH1 by transcription regulation [Castinetti 2008, PMID 18445675]
- Interacts with: LTA4H (IP) [PMID 17353931]; PRLR [PMID 7984244]; STRAP (IP) [PMID 17353931]; GHR [PMID 9353194]